Pathway figure: Regulation of miRNA biogenesis and turnover in the immune system
Paper: Regulation of miRNA biogenesis and turnover in the immune system. Yelena Bronevetsky, et al. Immunol Rev. ;253(1):304-316. PMC3621012, Fig. 2
Candidate Homo sapiens genes, from OCR of the figure and alias matching: MYC, IRAK1, TRAF6, MYB

Caption: (A) The Myc transcription factor represses the transcription of let-7 family miRNAs. In turn, Myc mRNA is repressed by let-7 in an HuR-dependent manner. Myc also enhances miR-17~92 transcription and represses the transcription of several other miRNA genes. (B) NF-κB is a transcriptional activator of miR-146a. miR-146 reciprocally decreases NF-κB activity by directly targeting TRAF6 and IRAK1, two adapter molecules in the NF-κB signaling pathway. NF-κB also induces the transcription of miR-9, which targets the NFκB1 mRNA. (C) Myb transcriptionally activates miR-15a, which reciprocally represses Myb mRNA.
